One subsystem of Chang2010_Reduced_Kidney_FBA (BioModels MODEL1011080004), a genome-scale metabolic model of Homo sapiens: 9 reactions and 6 genes.

- ATP + D-Ribose → ADP + H+ + alpha-D-Ribose 5-phosphate in the cytoplasm. ribokinase (EC 2.7.1.15), encoded by RBKS.
- alpha-D-Ribose 5-phosphate → D-Ribulose 5-phosphate in the cytoplasm. ribose-5-phosphateisomerase (EC 5.3.1.6), encoded by RPIA.
- D-Ribulose 5-phosphate → D-Xylulose 5-phosphate in the cytoplasm. ribulose5-phosphate3-epimerase (EC 5.1.3.1), encoded by (RPE) or (RPE).
- alpha-D-Ribose 5-phosphate + D-Xylulose 5-phosphate → Glyceraldehyde 3-phosphate + Sedoheptulose 7-phosphate in the cytoplasm. transketolase (EC 2.2.1.1), encoded by TKT.
- Glyceraldehyde 3-phosphate + Sedoheptulose 7-phosphate ⇌ D-Erythrose 4-phosphate + D-Fructose 6-phosphate in the cytoplasm. transaldolase (EC 2.2.1.2), encoded by TALDO1.
- D-Erythrose 4-phosphate + D-Xylulose 5-phosphate → D-Fructose 6-phosphate + Glyceraldehyde 3-phosphate in the cytoplasm. transketolase (EC 2.2.1.1), encoded by TKT.
- alpha-D-Ribose 1-phosphate → alpha-D-Ribose 5-phosphate in the cytoplasm. phosphopentomutase (EC 5.4.2, 5.4.2.2, 5.4.2.7), encoded by PGM1.
- ATP + Deoxyribose → 2-Deoxy-D-ribose 5-phosphate + ADP + H+ in the cytoplasm. Deoxyribokinase (EC 2.7.1.15), encoded by RBKS.
- 2-Deoxy-D-ribose 5-phosphate → Acetaldehyde + Glyceraldehyde 3-phosphate in the cytoplasm. deoxyribose-phosphatealdolase (EC 4.1.2.4), no gene assigned.

Genes: RPIA, RPE, TALDO1, TKT, RBKS, PGM1

Subsystem: Pentose Phosphate Pathway